Organism: Shewanella amazonensis (strain ATCC BAA-1098 / SB2B)

Sub-pathway: 7,8-dihydroneopterin triphosphate from GTP
Step 1 of 1: GTP cyclohydrolase 1, gene folE (Sama_0322), UniProt A1S2C7, EC 3.5.4.16
  GTP + H2O = 7,8-dihydroneopterin 3'-triphosphate + formate + H(+) [RHEA:17473]
  Evidence for the pathway: by sequence model

Pathway: 7,8-dihydroneopterin triphosphate biosynthesis (cofactor biosynthesis) in Shewanella amazonensis (strain ATCC BAA-1098 / SB2B).
